Organism: Homo sapiens

Regulation collected from pathway and interaction resources:
1. AR (Androgen receptor) regulates transcription of [this gene product] [HTRIdb; PMID 20610535]

Intercellular roles and location: cell surface, ecm, extracellular, plasma membrane, secreted

Target: IGLV2-23
Identifier: P01705
Protein name: Immunoglobulin lambda variable 2-23